Pcbd1 (MGI:MGI:94873)
Organism: Mus musculus
Type: Gene Ontology causal activity model

Annotated activities:
- Pcbd1 has 4-alpha-hydroxytetrahydrobiopterin dehydratase activity [direct assay: PMID 15182178]
- Pcbd1 has identical protein binding; input Pcbd1 [physical interaction: PMID 15182178]
- Pcbd1 acts causally upstream of or within regulation of protein binding [sequence orthology: PMID 1763325]
- Pcbd1 acts causally upstream of or within positive regulation of DNA-templated transcription [sequence orthology: PMID 1763325]
- Pcbd1 has protein binding; input Hnf1a [physical interaction: PMID 15182178]
- Pcbd1 has protein binding; input Pcbd2 [physical interaction: PMID 15182178]
- Pcbd1 has transcription coactivator activity [sequence orthology: PMID 1763325]
Other statements:
- Pcbd1 (located in nucleus) [physical interaction: PMID 15182178]
- Pcbd1 (located in nucleus) [sequence orthology: PMID 1763325]